microRNA: hsa-miR-10a-3p
Species: Homo sapiens
Database: DIANA-TarBase

Experimentally supported targets (166):
ABL2, ACTR3B, AFF4, AHNAK, AHR, AKAP11, ANKRD52, ANO6, ANXA7, ARHGAP29, ARID3A, ASPM, ATIC, AXL, B2M, BIRC3, BRD10, C12orf75, C21orf91, CCT2, CEBPZ, CEP295, CFDP1, CHUK, CLIC4,
CMTR2, CNIH1, COPB1, CPLANE1, CREB1, CSDE1, CUTC, CXCL8, CYB5D1, DDX5, DENND4A, DGKH, DICER1, DNAJC27, DNM1L, DOCK10, EGR1, EIF4G1, EIF5, ELOVL5, ENSG00000255103, F11R, FEM1C, FJX1, FMNL2,
FOS, FOXO1, GAB3, GAS1, GFM1, GLUD1, HK2, HMG20A, HMSD, HNRNPA3, HOXA9, HOXB7, HP1BP3, HPS3, ING3, IPMK, IRF4, JADE1, KAT6B, KDM5C, KIF5B, LAMB1, LY75, LYST, MACC1,
MACF1, MALT1, MAPK6, MED29, MED4, MGAT4A, MKLN1, MRPL49, MTA3, NDEL1, NIPA1, NOD2, PAGR1, PAICS, PCBP1, PCNX1, PDE10A, PDE4D, PFN1, PHC3, PHF13, PID1, PIKFYVE, PISD, PLAG1,
PLCB1, PLEKHA3, PMAIP1, POLR1D, PPM1A, PRAF2, PROSER1, PRR5L, PSMD5, PUM2, QKI, QSER1, RAB1A, RASSF8, RBM14, RC3H2, RCN2, RHOA, RNF149, RNF19A, SAMD8, SLC10A7, SLC38A1, SLC39A14, SLC9A9,
SLCO3A1, SMAD4, SMARCA2, SND1, SPATA6, SREBF2, SRSF6, SSR1, SSX2IP, STAG1, STAM2, STAU1, SUMO3, TARDBP, TEFM, TFPI2, THUMPD3, TMEM33, TMEM45A, TNRC6A, TPX2, TRIP11, TTC3, TXNDC11, U2AF1,
UBE2E2, UBQLN1, UGP2, UNG, USO1, USP3, USP48, VANGL1, VEGFA, WSB2, XPO4, YES1, ZBTB1, ZBTB6, ZNF451, ZXDB
